One subsystem of Lesiczka2024 - Genome-scale Metabolic Model Midichloria mitochondrii (BioModels MODEL2404170001), a genome-scale metabolic model of Candidatus Midichloria mitochondrii: 12 reactions and 8 genes.
The model assigns no subsystems; reactions are grouped by the KEGG pathway of their KEGG reaction, so a group may be only a fragment of its pathway.

- 1-Pyrroline-5-carboxylate + 2 H2O + NAD+ => L-Glutamate + H+ + NADH in the cytosol. 1-pyrroline-5-carboxylate dehydrogenase (EC 1.2.1.88, 1.5.1.12), encoded by Ir9_Mm_00352 or Ir9_Mm_00353. Rhea 16417, 16418; KEGG R00707; MetaNetX MNXR102301.
- 2-Oxoglutarate + L-Aspartate <=> L-Glutamate + Oxaloacetate in the cytosol. Aspartate transaminase (EC 2.6.1.1), encoded by Ir9_Mm_00324. Rhea 21824, 21825; KEGG R00355; MetaNetX MNXR96079.
- ATP + L-Glutamate + Ammonium => ADP + L-Glutamine + H+ + Phosphate in the cytosol. Glutamine synthetase (EC 6.3.1.2), encoded by Ir9_Mm_01275. Rhea 16169, 16170; KEGG R00253; MetaNetX MNXR100024.
- L-Aspartate + ATP + L-Glutamine + H2O => AMP + L-Asparagine + L-Glutamate + H+ + Diphosphate in the cytosol. Asparagine synthase (glutamine-hydrolysing) (EC 6.3.5.4), encoded by Ir9_Mm_00155. Rhea 12228, 12229; KEGG R00578; MetaNetX MNXR96059.
- L-Asparagine + H2O => L-Aspartate + Ammonium in the cytosol. L-asparaginase (EC 3.5.1.1, 3.5.1.38, 3.5.5.4), encoded by Ir9_Mm_00155. Rhea 21016, 21017; KEGG R00485; MetaNetX MNXR96056.
- L-Aspartate + GTP + IMP => N6-(1,2-Dicarboxyethyl)-AMP + GDP + 2 H+ + Phosphate in the cytosol. Adenylosuccinate synthase (EC 6.3.4.4), no gene assigned. Rhea 15753, 15754; KEGG R01135; MetaNetX MNXR95495.
- N6-(1,2-Dicarboxyethyl)-AMP <=> AMP + Fumarate in the cytosol. Adenylsuccinate lyase (EC 4.3.2.2), no gene assigned. Rhea 16853, 16854; KEGG R01083; MetaNetX MNXR95493.
- L-Aspartate + H2O + O2 => Hydrogen peroxide + Ammonium + Oxaloacetate in the cytosol. L-aspartate oxidase (EC 1.4.3.16, 1.4.3.2), encoded by Ir9_Mm_00384. Rhea 19025, 19026; KEGG R00357; MetaNetX MNXR96088.
- L-Glutamate + H2O + NAD+ <=> 2-Oxoglutarate + H+ + NADH + Ammonium in the cytosol. Glutamate dehydrogenase  NAD (EC 1.4.1.2, 1.4.1.3, 1.4.1.4), encoded by Ir9_Mm_00577. Rhea 15133, 15134; KEGG R00243; MetaNetX MNXR100085.
- 2-Oxoglutarate + L-Glutamine + H+ + NADH => 2 L-Glutamate + NAD+ in the cytosol. Glutamate synthase  NADH2 (EC 1.4.1.14), encoded by Ir9_Mm_00084 or Ir9_Mm_00155. Rhea 13753, 13754; KEGG R00093; MetaNetX MNXR100289.
- 2-Oxoglutarate + L-Glutamine + H+ + NADPH => 2 L-Glutamate + NADP+ in the cytosol. Glutamate synthase (NADPH) (EC 1.4.1.13), encoded by Ir9_Mm_00084 or Ir9_Mm_00155. Rhea 15501, 15502; KEGG R00114; MetaNetX MNXR100291.
- L-Glutamine + H2O => L-Glutamate + Ammonium in the cytosol. Glutaminase (EC 1.4.1.13, 1.4.7.1, 3.5.1.2, 3.5.1.38, 4.3.3.6, 6.3.4.2, 6.3.5.2, 6.3.5.4, 6.3.5.5), encoded by Ir9_Mm_00155. Rhea 15889, 15890; KEGG R00256; MetaNetX MNXR100030.

Subsystem: Alanine, aspartate and glutamate metabolism